MNXR148734: acetate:holo-[citrate-(pro-3S)-lyase] ligase (AMP-forming)

Reaction: diphosphate + Acetyl-[citrate (pro-3S)-lyase] + AMP = Holo-[citrate (pro-3S)-lyase] + acetate + ATP
Not balanced or not checked.
Compounds:
- diphosphate (MNXM11; chebi:33019), HO7P2, charge -3, SMILES [H]OP(=O)([O-])OP(=O)([O-])[O-]
- Acetyl-[citrate (pro-3S)-lyase] (MNXM727674; keggC:C04334), C2H3OS*, charge 0, SMILES [*]SC(C)=O
- AMP (MNXM728294; chebi:456215), C10H12N5O7P, charge -2, SMILES NC1=NC=NC2=C1N=CN2[C@@H]1O[C@H](COP(=O)([O-])[O-])[C@@H](O)[C@H]1O
- Holo-[citrate (pro-3S)-lyase] (MNXM162949; keggC:C04298), H4S*, charge 0, SMILES [H]S[*]([H])([H])[H]
- acetate (MNXM26; chebi:30089), C2H3O2, charge -1, SMILES CC(=O)[O-]
- ATP (MNXM3; chebi:30616), C10H12N5O13P3, charge -4, SMILES NC1=NC=NC2=C1N=CN2[C@@H]1O[C@H](COP(=O)([O-])OP(=O)([O-])OP(=O)([O-])[O-])[C@@H](O)[C@H]1O
EC numbers: 6.2.1.22 ([citrate (pro-3S)-lyase] ligase)

The same reaction in each source database:
- KEGG R04449 (acetate:holo-[citrate-(pro-3S)-lyase] ligase (AMP-forming)): ATP + Acetate + Holo-[citrate (pro-3S)-lyase] <=> AMP + Diphosphate + Acetyl-[citrate (pro-3S)-lyase]
